Mazein2013 - Cholesterol biosynthesis pathway (BioModels MODEL1409170000)

Compartments: default (size 1); ENDOPLASMIC RETICULUM (size 1); PEROXISOME (size 1); MITOCHONDRIA (size 2)

Species
- acety-CoA [default]: symbol s1; initial 0
- acetoacetyl-CoA [default]: symbol s2; initial 0
- 3-hydroxy-3-methylglutaryl-CoA [MITOCHONDRIA]: symbol s3; initial 0
- mevalonate [ENDOPLASMIC RETICULUM]: symbol s4; initial 0
- acetoacetate [MITOCHONDRIA]: symbol s5; initial 0
- HMGCR [ENDOPLASMIC RETICULUM]: symbol s6; initial 0
- HMGCL [MITOCHONDRIA]: symbol s7; initial 0
- AKAT1 [MITOCHONDRIA]: symbol s8; initial 0
- HMGCS2 [MITOCHONDRIA]: symbol s9; initial 0
- mevalonate-P: symbol s10; in PEROXISOME; initial 0
- MVK: symbol s11; in PEROXISOME; initial 0
- mevalonate-PP: symbol s16; in PEROXISOME; initial 0
- PMVK: symbol s17; in PEROXISOME; initial 0
- isopentenyl-PP: symbol s20; in PEROXISOME; initial 0
- MVD: symbol s21; in PEROXISOME; initial 0
- dimethylallyl-PP: symbol s22; in PEROXISOME; initial 0
- geranyl-PP: symbol s23; in PEROXISOME; initial 0
- presqualene-PP: symbol s26; in ENDOPLASMIC RETICULUM; initial 0
- squalene: symbol s27; in ENDOPLASMIC RETICULUM; initial 0
- FDPS: symbol s29; in PEROXISOME; initial 0
- GGPS1: symbol s31; in PEROXISOME; initial 0
- IDI2: symbol s38; in PEROXISOME; initial 0
- IDI1: symbol s39; in PEROXISOME; initial 0
- FDFT1: symbol s40; in ENDOPLASMIC RETICULUM; initial 0
- geranylgeranyl-PP: symbol s77; in PEROXISOME; initial 0
- farnesyl-PP [ENDOPLASMIC RETICULUM]: symbol s78; initial 0
- HMGCS1: symbol s79; in default; initial 0
- ACAT2: symbol s80; in default; initial 0
- AKAT1 [PEROXISOME]: symbol s81; initial 0
- acetoacetate [PEROXISOME]: symbol s82; initial 0
- acety-CoA [PEROXISOME]: symbol s83; initial 0
- HMGCL [PEROXISOME]: symbol s84; initial 0
- HMGCR [PEROXISOME]: symbol s85; initial 0
- acetoacetyl-CoA [PEROXISOME]: symbol s86; initial 0
- HMGCS2 [PEROXISOME]: symbol s87; initial 0
- 3-hydroxy-3-methylglutaryl-CoA [PEROXISOME]: symbol s88; initial 0
- mevalonate [PEROXISOME]: symbol s89; initial 0
- farnesyl-PP [PEROXISOME]: symbol s90; initial 0
- 3-hydroxy-3-methylglutaryl-CoA [ENDOPLASMIC RETICULUM]: symbol s91; initial 0
- acety-CoA [MITOCHONDRIA]: symbol s97; initial 0
- acetoacetyl-CoA [MITOCHONDRIA]: symbol s98; initial 0

Reactions
1. re1: acety-CoA [PEROXISOME] => acetoacetyl-CoA [PEROXISOME]
   modifier: AKAT1 [PEROXISOME]
2. re2: 3-hydroxy-3-methylglutaryl-CoA [PEROXISOME] => mevalonate [PEROXISOME]
   modifier: HMGCR [PEROXISOME]
3. re3: 3-hydroxy-3-methylglutaryl-CoA [PEROXISOME] => acety-CoA [PEROXISOME] + acetoacetate [PEROXISOME]
   modifier: HMGCL [PEROXISOME]
4. re4: acetoacetyl-CoA [PEROXISOME] + acety-CoA [PEROXISOME] => 3-hydroxy-3-methylglutaryl-CoA [PEROXISOME]
   modifier: HMGCS2 [PEROXISOME]
5. re5: mevalonate [PEROXISOME] => mevalonate-P
   modifier: MVK
6. re6: mevalonate-P => mevalonate-PP
   modifier: PMVK
7. re7: mevalonate-PP => isopentenyl-PP
   modifier: MVD
8. re8: isopentenyl-PP => dimethylallyl-PP
   modifiers: IDI1, IDI2
9. re9: dimethylallyl-PP + isopentenyl-PP => geranyl-PP
   modifiers: FDPS, GGPS1
10. re10: isopentenyl-PP + geranyl-PP => farnesyl-PP [PEROXISOME]
   modifiers: FDPS, GGPS1
11. re11: farnesyl-PP [ENDOPLASMIC RETICULUM] => presqualene-PP
   modifier: FDFT1
12. re12: presqualene-PP => squalene
   modifier: FDFT1
13. re13: farnesyl-PP [PEROXISOME] => farnesyl-PP [ENDOPLASMIC RETICULUM]
14. re56: farnesyl-PP [PEROXISOME] + isopentenyl-PP => geranylgeranyl-PP
   modifier: GGPS1
15. re57: acety-CoA [default] => acetoacetyl-CoA [default]
   modifier: ACAT2
16. re58: 3-hydroxy-3-methylglutaryl-CoA [ENDOPLASMIC RETICULUM] => mevalonate [ENDOPLASMIC RETICULUM]
   modifier: HMGCR [ENDOPLASMIC RETICULUM]
17. re60: acetoacetyl-CoA [default] + acety-CoA [default] => 3-hydroxy-3-methylglutaryl-CoA [ENDOPLASMIC RETICULUM]
   modifier: HMGCS1
18. re61: acety-CoA [MITOCHONDRIA] => acetoacetyl-CoA [MITOCHONDRIA]
   modifier: AKAT1 [MITOCHONDRIA]
19. re62: 3-hydroxy-3-methylglutaryl-CoA [MITOCHONDRIA] => acety-CoA [MITOCHONDRIA] + acetoacetate [MITOCHONDRIA]
   modifier: HMGCL [MITOCHONDRIA]
20. re63: acetoacetyl-CoA [MITOCHONDRIA] + acety-CoA [MITOCHONDRIA] => 3-hydroxy-3-methylglutaryl-CoA [MITOCHONDRIA]
   modifier: HMGCS2 [MITOCHONDRIA]
21. re64: acety-CoA [MITOCHONDRIA] => acety-CoA [default]
22. re65: acety-CoA [default] => acety-CoA [PEROXISOME]
23. re66: acety-CoA [PEROXISOME] => acety-CoA [default]
24. re73: mevalonate [ENDOPLASMIC RETICULUM] => mevalonate [PEROXISOME]